Caption: Truncated hypothetical pathway of fungal ergosterol 2 biosynthesis from squalene 10. Inhibitor targets of squalene epoxidase (SqE) by allylamines, e.g., terbinafine 19, sterol C14-demethylase (14-SDM = CYP51) by azoles, e.g., voriconazole 20, fluconazole 21, itraconazole 22, and posaconazole 23, sterol C14-reductase (14-SR) and sterol C8(7)-isomerase (8(7)-SI) by morpholines, e.g., fenpropimorph 24, and sterol C24-methyltransferase (24-SMT) by 25-azalanosterol 25 or 24(R,S),25-epiminolanosterol 26 are highlighted at the biosynthetic steps they block. 3-SR; sterol C3 reductase, 24-SR, sterol C24 reductase.
Paper: Microbial Sterolomics as a Chemical Biology Tool. Brad A. Haubrich. Molecules. 2018 Nov;23(11):2768. PMC6278499, F2
Pathway figure: Truncated hypothetical pathway of fungal ergosterol 2 biosynthesis from squalene 10
